Carotenoid biosynthesis in Acetobacter pomorum
Subsystem of Ankrah2021 - Genome scale metabolic model of Drosophila gut microbe Acetobacter pomorum (BioModels MODEL2002040003), a genome-scale metabolic model of Acetobacter pomorum. It holds 2 reactions and 2 genes.

1. Geranylgeranyltransferase (CHO) (GGT), EC 2.5.1.32
   2 Geranylgeranyl diphosphate -> Diphosphate + Prephytoene diphosphate  (cytoplasm)
   Genes: ApDm4_1709 or ApDm4_1711

2. PPHTDK, EC 2.5.1.32
   Prephytoene diphosphate -> Phytoene + Diphosphate  (cytoplasm)
   Genes: ApDm4_1709 or ApDm4_1711